Pathway figure: Calcitonin gene-related peptide: a potential protective agent in cerebral ischemia–reperfusion injury
Paper: Calcitonin gene-related peptide: a potential protective agent in cerebral ischemia–reperfusion injury. Jie Xiong, et al. Front Neurosci. 2023;17:1184766. PMC10387546, F2
Possible Homo sapiens genes, matched automatically to the figure's text: CALCA, S100A12, CRK, MAPK14, MAPK1, AIMP2, GRAP2, AHSA1, POLDIP2, MAPK11, MAPK12, MAPK13, IL1B, TNF

Caption: In the calcitonin gene-related peptide (CGRP)-mediated anti-inflammatory process, ischemia–reperfusion leads to the expression and activation of CGRP and then inhibits the p38 signaling pathway, resulting in the decline of interleukin-1, tumor necrosis factor-α, and interferon-γ, which further reduces neuronal death.
